Flavonoid biosynthesis (pathway)

ModelSEED model template for Gram-negative bacteria, version 7. Each reaction is followed by the functional roles that bring it into a model.

NADP + cis-3,4-Leucopelargonidin <=> NADPH + H+ + Aromadendrin (rxn02238; conditional)
NADPH + O2 + H+ + Aromadendrin => H2O + NADP + Taxifolin (rxn02239; conditional)
O2 + 2-Oxoglutarate + Taxifolin => H2O + CO2 + Succinate + H+ + Quercetin (rxn01559; conditional)
NADP + Resivit <=> NADPH + H+ + Taxifolin (rxn02598; conditional)
NADPH + O2 + H+ + Taxifolin => H2O + NADP + Ampelopsin (rxn02601; conditional)
O2 + 2-Oxoglutarate + Ampelopsin => H2O + CO2 + Succinate + H+ + Myricetin (rxn04394; conditional)
O2 + 2-Oxoglutarate + cis-3,4-Leucopelargonidin => 2 H2O + CO2 + Succinate + 2 H+ + Pelargonidin (rxn02979; conditional)
NADPH + O2 + H+ + p-Coumaroyl quinic acid => H2O + NADP + Chlorogenate (rxn03016; conditional)
Quinate + Caffeoyl-CoA => CoA + Chlorogenate (rxn01429; conditional)
NADP + Luteoforol <=> NADPH + H+ + Eriodictyol (rxn03352; conditional)
O2 + 2-Oxoglutarate + Eriodictyol => H2O + CO2 + Succinate + Luteolin (rxn02564; conditional)
NADPH + O2 + Luteolin => H2O + NADP + Quercetin (rxn04393; conditional)
O2 + 2-Oxoglutarate + Resivit => 2 H2O + CO2 + Succinate + 2 H+ + IdB 1027 (rxn03411; conditional)
O2 + 2-Oxoglutarate + Leucodelphinidin => 2 H2O + CO2 + Succinate + 2 H+ + Ephdine (rxn03412; conditional)
NADP + Leucodelphinidin <=> NADPH + H+ + Ampelopsin (rxn03413; conditional)
O2 + 2-Oxoglutarate + Resivit => H2O + CO2 + Succinate + Taxifolin (rxn03989; conditional)
NADPH + H+ + Resivit <=> H2O + NADP + Cianidanol (rxn04387; conditional)
NADPH + H+ + Leucodelphinidin <=> H2O + NADP + (+)-Gallocatechin (rxn04388; conditional)
O2 + 2-Oxoglutarate + cis-3,4-Leucopelargonidin => H2O + CO2 + Succinate + Aromadendrin (rxn04395; conditional)
O2 + 2-Oxoglutarate + Aromadendrin => H2O + CO2 + Succinate + Luteolin (rxn02241; conditional)
NADPH + H+ + cis-3,4-Leucopelargonidin <=> H2O + NADP + Afzelechin (rxn04466; conditional)
4-Coumaroyl-CoA + Quinate => CoA + p-Coumaroyl quinic acid (rxn05136; conditional)
3 H+ + 3 Malonyl-CoA + 4-Coumaroyl-CoA => 4 CoA + 3 CO2 + Isosalipurpol (rxn01179; conditional)
  requires: naringenin-chalcone synthase (EC 2.3.1.74) OR Chalcone synthase (EC 2.3.1.74)
Naringenin <=> Isosalipurpol (rxn01769; conditional)
NADPH + O2 + H+ + Naringenin => H2O + NADP + Eriodictyol (rxn01765; conditional)
O2 + 2-Oxoglutarate + Eriodictyol => CO2 + Succinate + Taxifolin (rxn02602; conditional)
3 H+ + 3 Malonyl-CoA + Cinnamoyl-CoA => 4 CoA + 3 CO2 + Pinocembrin chalcone (rxn07777; conditional)
Pinocembrin chalcone <=> Pinocembrin (rxn07780; conditional)
O2 + 2-Oxoglutarate + Pinocembrin => CO2 + Succinate + Pinobanksin (rxn07783; conditional)
O2 + 2-Oxoglutarate + Pinobanksin => H2O + CO2 + Succinate + H+ + Galangin (rxn07871; conditional)
3 H+ + 3 Malonyl-CoA + Feruloyl-CoA => 4 CoA + 3 CO2 + Homoeriodictyol chalcone (rxn07779; conditional)
Homoeriodictyol chalcone <=> Homoeriodictyol (rxn07782; gapfilling)
Butein <=> Butin (rxn07785; conditional)
O2 + 2-Oxoglutarate + Butin => CO2 + Succinate + Fustin (rxn07787; conditional)
NADP + Fisetinin-3,4-diol <=> NADPH + H+ + Fustin (rxn07789; conditional)
NADP + 5-Deoxyleucopelargonidin <=> NADPH + H+ + Garbanzol (rxn07788; conditional)
NADPH + O2 + H+ + Garbanzol => H2O + NADP + Fustin (rxn07822; conditional)
O2 + THC 4'-glucoside => H2O + Aureusidin 6-O-glucoside (rxn07798; conditional)
O2 + PHC 4'-O-glucoside => H2O + Bracteatin 6-O-glucoside (rxn07799; conditional)
O2 + 2 PHC 4'-O-glucoside => 2 H2O + 2 Aureusidin 6-O-glucoside (rxn07800; conditional)
UDP-glucose + Hesperetin <=> UDP + Hesperetin 7-O-glucoside (rxn07811; conditional)
UDP-L-rhamnose + Hesperetin 7-O-glucoside <=> UDP + Neohesperidin (rxn07812; conditional)
2 NADP + epi-Afzelechin <=> 2 NADPH + 4 H+ + Pelargonidin (rxn11670; conditional)
2 NADP + (-)-Epicatechin <=> 2 NADPH + 4 H+ + IdB 1027 (rxn11671; conditional)
2 NADP + (-)-Epigallocatechin <=> 2 NADPH + 4 H+ + Ephdine (rxn11672; conditional)
NADPH + O2 + H+ + Cinnamoyl-CoA => H2O + NADP + 4-Coumaroyl-CoA (rxn14020; conditional)
4-Coumaroyl-CoA + Shikimate => CoA + 4-Coumaroylshikimate (rxn01743; conditional)
NADPH + O2 + H+ + 4-Coumaroylshikimate => H2O + NADP + 5-O-Caffeoylshikimic acid (rxn07118; conditional)
CoA + 5-O-Caffeoylshikimic acid <=> Caffeoyl-CoA + Shikimate (rxn05137; conditional)
3 H+ + 3 Malonyl-CoA + Caffeoyl-CoA => 4 CoA + 3 CO2 + Eriodictyol chalcone (rxn07778; conditional)
Eriodictyol chalcone <=> Eriodictyol (rxn07781; gapfilling)
NADPH + O2 + H+ + Eriodictyol => H2O + NADP + Dihydrotricetin (rxn03353; conditional)
O2 + 2-Oxoglutarate + Dihydrotricetin => CO2 + Succinate + Ampelopsin (rxn03414; conditional)
O2 + 2-Oxoglutarate + Naringenin => CO2 + Succinate + Aromadendrin (rxn01767; conditional)
O2 + 2-Oxoglutarate + Naringenin => H2O + CO2 + Succinate + Apigenin (rxn01768; conditional)
NADPH + O2 + H+ + Apigenin => H2O + NADP + Luteolin (rxn04392; conditional)
UDP-glucose + Naringenin <=> UDP + Prunin (rxn02074; conditional)
UDP-L-rhamnose + Prunin <=> UDP + Naringin (rxn04635; conditional)
O2 + 2-Oxoglutarate + Dihydrotricetin => H2O + CO2 + Succinate + Tricetin (rxn04406; conditional)
Isoliquiritigenin <=> Liquiritigenin (rxn04411; conditional)
O2 + 2-Oxoglutarate + Liquiritigenin => CO2 + Succinate + Garbanzol (rxn07786; conditional)
NADPH + H+ + Naringenin <=> NADP + Apiforol (rxn04462; conditional)
NADPH + 4 H+ + 3 Malonyl-CoA + 4-Coumaroyl-CoA => H2O + NADP + 4 CoA + 3 CO2 + Isoliquiritigenin (rxn07219; conditional)
NADPH + O2 + H+ + Liquiritigenin => H2O + NADP + Butin (rxn07792; conditional)
DMAPP + Isosalipurpol => PPi + H+ + Desmethylxanthohumol (rxn07793; gapfilling)
UDP-glucose + Isosalipurpol <=> UDP + Phlorizin chalcone (rxn07803; conditional)
O2 + 2-Oxoglutarate + Pinocembrin => H2O + CO2 + Succinate + Chrysin (rxn07870; conditional)